# phloroisovalerophenone synthase
EC 2.3.1.156
Class: Transferases > Acyltransferases > Transferring groups other than aminoacyl groups
Systematic name: acyl-CoA:malonyl-CoA acyltransferase
Also called: valerophenone synthase; 3-methyl-1-(trihydroxyphenyl)butan-1-one synthase; acylphloroglucinol synthase; isovaleryl-CoA:malonyl-CoA acyltransferase

Reaction
(1) isovaleryl-CoA + 3 malonyl-CoA = 4 CoA + 3 CO2 + phlorisovalerophenone
(2) isobutyryl-CoA + 3 malonyl-CoA = 4 CoA + 3 CO2 + phlorisobutyrophenone

Reactions in KEGG
3-Methylbutanoyl-CoA + 3 Malonyl-CoA <=> 4 CoA + 3 CO2 + Phlorisovalerophenone (R05331)
2-Methylpropanoyl-CoA + 3 Malonyl-CoA <=> 4 CoA + 3 CO2 + Phlorisobutyrophenone (R11584)

Substrates
isovaleryl-CoA; malonyl-CoA; isobutyryl-CoA

Products
CoA; CO2; phlorisovalerophenone; phlorisobutyrophenone

Comment
Closely related to EC 2.3.1.74, naringenin-chalcone synthase. Also acts on isobutyryl-CoA as substrate to give phlorisobutyrophenone. The products are intermediates in the biosynthesis of the bitter acids in hops (Humulus lupulus) and glucosides in strawberry (Fragaria X ananassa). It is also able to generate naringenin chalcone from 4-coumaroyl-CoA.

History
EC 2.3.1.156 created 2000

References
Fung SY et al. Enzymes from the biosynthesis of hop alpha and beta acids. Proc 26th Congr Eur Brew Conv 215-221 (1997)
Zuurbier KW et al. 4-Hydroxy-2-pyrone formation by chalcone and stilbene synthase with nonphysiological substrates. Phytochemistry 49:1945-51 (1998) PMID:9883590
Song C et al. Acylphloroglucinol Biosynthesis in Strawberry Fruit. Plant Physiol 169:1656-70 (2015) PMID:26169681
